Neurodevelopmental disorder with microcephaly and structural brain anomalies
KEGG disease H02857
Category: Congenital malformation

Neurodevelopmental disorder with microcephaly and structural brain anomalies (NEDMIBA) is an autosomal recessive syndromic microcephaly with intellectual disability, cerebral malformations, and dysmorphic facial features. It has been reported that mutations in DYNC1I2 cause this syndrome. DYNC1I2 encodes a component of the cytoplasmic dynein 1 complex.

[Genes]
  DYNC1I2 (dynein cytoplasmic 1 intermediate chain 2)

[Networks]
  Regulation of kinetochore-microtubule interactions (nt06515)
  Cytoskeleton in neurons (nt06541)

[Classification]
  Human diseases in ICD-11 classification > 20 Developmental anomalies > LD90  Conditions with disorders of intellectual development as a relevant clinical feature
  Pathway-based classification of diseases > Cellular processes > nt06515  Regulation of kinetochore-microtubule interactions
  Pathway-based classification of diseases > Cellular processes > nt06541  Cytoskeleton in neurons

[Cross-references]
  ICD-11: LD90.Y
  OMIM: 618492

[References]
  Ansar M et al. Bi-allelic Variants in DYNC1I2 Cause Syndromic Microcephaly with Intellectual Disability, Cerebral Malformations, and Dysmorphic Facial Features. Am J Hum Genet 104:1073-1087 (2019) doi:10.1016/j.ajhg.2019.04.002
